Pathway figure: Structural and Biochemical Characterization of the Salicylyl-acyltranferase SsfX3 from a Tetracycline Biosynthetic Pathway
Paper: Structural and Biochemical Characterization of the Salicylyl-acyltranferase SsfX3 from a Tetracycline Biosynthetic Pathway. Lauren B. Pickens, et al. J Biol Chem. 2011 Dec 2;286(48):41539-41551. PMC3308865, FIGURE 3
Candidate Homo sapiens genes, from OCR of the figure and alias matching: L1CAM

Caption: A, active site of SsfX3 showing side chains of catalytic residues Ser-174, Glu-330, and His-338, residues proposed to be involved in stabilizing the anionic tetrahedral transition state (Ala-207 and Ser-235), and Cys-176, which was shown to be required for catalysis. B, active site of uncomplexed E. coli TAP (PDB code 1JRL) () showing the catalytic triad Ser-10, Asp-154, and His-157 and oxyanion hole residues Gly-44 and Asn-73 (). C, active site of uncomplexed Cellvibrio japonicas CjCE2A (PDB code 2WAA) () showing catalytic triad Ser-160, Asp-333, and His-335 and oxyanion hole residues Gly-205 and Asn-255. D, proposed mechanism of acyl transfer catalyzed by SsfX3 and the roles of oxyanion hole residues.
